Causal activity model. Organism: Mus musculus.

1. activity of Cntnap3 [mutant phenotype: PMID 31150793]
   is causally upstream of or within synapse organization [mutant phenotype: PMID 31150793]

2. activity of Cntnap3 [mutant phenotype: PMID 31150793]
   is causally upstream of or within visual learning [mutant phenotype: PMID 31150793]

3. activity of Cntnap3 [mutant phenotype: PMID 31150793]
   is causally upstream of or within social behavior [mutant phenotype: PMID 31150793]

4. activity of Cntnap3 [mutant phenotype: PMID 31150793]
   is causally upstream of or within behavior [mutant phenotype: PMID 31150793]

Gene products: Cntnap3

Model: Cntnap3 mouse PMID:31150793